# Mpzl1
Organism: Mus musculus
Protein name: Myelin protein zero-like protein 1

Receptors in cell-cell communication lists:
1. Mpzl1 (Myelin protein zero-like protein 1): listed by CellChatDB v2; MPZ signalling; cell-cell contact; KEGG: mmu04514